neocuproine
Danio rerio, Comparative Toxicogenomics Database, MeSH C002701

Neocuproine results in decreased expression of mRNA:
- sod1, sp1 (PMID 21167140)

Interactions in context:
- cupric chloride inhibits the reaction [neocuproine results in decreased expression of SOD1 mRNA] (PMID 21167140)
- cupric chloride inhibits the reaction [neocuproine results in decreased expression of SP1 mRNA] (PMID 21167140)
